Organism: Mus musculus

Receptors in cell-cell communication lists:
1. Kcnh1 (Voltage-gated delayed rectifier potassium channel KCNH1): listed by NicheNet v1; predicted
2. Lsr (Lipolysis-stimulated lipoprotein receptor): listed by Yuzwa 2016
3. Ntrk1 (High affinity nerve growth factor receptor): listed by NicheNet v1; predicted

Ligand: Rabep1
Protein name: Rab GTPase-binding effector protein 1